Organism: Mycobacterium sp. (strain MCS)

Member: 3-(3-hydroxy-phenyl)propionate/3-hydroxycinnamic acid hydroxylase, gene mhpA (Mmcs_3786), UniProt Q1B5E2, EC 1.14.13.127
  3-(3-hydroxyphenyl)propanoate + NADH + O2 + H(+) = 3-(2,3-dihydroxyphenyl)propanoate + NAD(+) + H2O [RHEA:24785]
  (2E)-3-(3-hydroxyphenyl)prop-2-enoate + NADH + O2 + H(+) = (2E)-3-(2,3-dihydroxyphenyl)prop-2-enoate + NAD(+) + H2O [RHEA:27846]
  Cofactors: FAD
  Evidence for the pathway: by sequence model
Member: 2,3-dihydroxyphenylpropionate/2,3-dihydroxicinnamic acid 1,2-dioxygenase, gene mhpB (Mmcs_3785), UniProt Q1B5E3, EC 1.13.11.16
  3-(2,3-dihydroxyphenyl)propanoate + O2 = (2Z,4E)-2-hydroxy-6-oxonona-2,4-dienedioate + H(+) [RHEA:23840]
  (2E)-3-(2,3-dihydroxyphenyl)prop-2-enoate + O2 = (2Z,4E,7E)-2-hydroxy-6-oxonona-2,4,7-trienedioate + H(+) [RHEA:25054]
  Cofactors: Fe(2+)
  Evidence for the pathway: by sequence model

Pathway: 3-phenylpropanoate degradation (aromatic compound metabolism) in Mycobacterium sp. (strain MCS).
